ybhL - Rhizobiales
Rhizobiales, RegPrecise 3

Regulator family: RF00520
Regulator type: RNA regulatory element
Genomes: Mesorhizobium loti MAFF303099 (1 genes); Rhizobium sp. NGR234 (1 genes); Brucella melitensis 16M (1 genes); Agrobacterium tumefaciens str. C58 (Cereon) (1 genes); Rhizobium leguminosarum bv. viciae 3841 (1 genes); Mesorhizobium sp. BNC1 (1 genes); Sinorhizobium meliloti 1021 (1 genes); Rhizobium etli CFN 42 (1 genes)

Regulated gene orthologs, most conserved first:
- ybhL (Integral membrane protein): 8 of 8 genomes (mll4343, NGR_c32420, BMEI1859, Atu2682, RL4532, Meso_3353, SMc03839, RHE_CH03940)
